Regulated operon: ipi
Organism: Bacillus subtilis 168
Source: DBTBS 4.1

Genes
Genes Synonyms Direction Genome position Function COG ID
ipi
+ 1189646..1190005

 

Operon evidence: Northern blotting (0.9 kb transcript)
Reference: Shiga Y, et al. (1993)

Promoters

Binding factor Regulation Location Absolute position Binding seq.(cis-element) Experimental evidence
unknown Promoter -61:+10 1189002..1189072 CACATGACATTTTGCTGAACGCGGTGTTCGGCGGCGTCATTTCCGCAGTCGGTATCGGCTTAACATTAAAA Shiga Y, et al. (1993): PE

Terminator

Terminator sequence Absolute position Position from stop codon Free energy [kcal/mol] Downstream of
TGAAGTCAAATAAGAGGCTATGGCGAGTCGCCATAGCCTTTTTTTATTGCAGT
               >>>>>>>>>>   <<<<<<<<<<
1190008..1190030
3..25
-19.2
ipi
